TNFRSF10C: pathway-derived functional interactions
Reactome functional interaction network. Organism: Homo sapiens.

TNFRSF10C is functionally linked, without direction, to [same complex, shared input] TNFSF10.